Relations of Homo sapiens GTDC1 in Comparative Toxicogenomics Database, through Pathway Commons
Pathway Commons computed the links between genes from records about chemicals. Many just mean that two genes share a chemical or a treatment in the cited papers.

GTDC1 has its state changed by AQP7 [PMID 11972053, 32406909]; AQP9 [PMID 11972053, 19341753, 32406909]; AS3MT [PMID 28537708, 32406909]; CTSL [PMID 23968587, 32406909]; GSTO1 [PMID 16930657, 32406909]; PNP [PMID 12928150, 19248796, 32406909]; SLCO1B1 [PMID 16479312, 32406909].
GTDC1 is affected by CGP 52608 [PMID 28238834]; O-methyleugenol [PMID 32234424]; aflatoxin B1 [PMID 19770486, 21641981, 22100608, 27153756]; aflatoxin M1 [PMID 30928695]; alpha phellandrene [PMID 25075043]; aristolochic acid A [PMID 33212167]; arsenite(3-) [PMID 32406909]; benzo[a]pyrene [PMID 19770486, 20064835, 20106945, 20713471, 21632981, 21715664 and 3 more]; benzo[a]pyrene diol epoxide I [PMID 26238291]; bisphenol A [PMID 31601247]; butanal [PMID 26079696]; cisplatin [PMID 27392435]; copper(II) sulfate [PMID 19549813]; doxorubicin [PMID 29803840]; ethyl methanesulfonate [PMID 23649840]; methotrexate [PMID 24449571]; methyl methanesulfonate [PMID 23649840]; perfluorononanoic acid [PMID 32588087]; sunitinib [PMID 31533062]; trichostatin A [PMID 24935251]; valproic acid [PMID 17292431, 17963808, 23179753, 24383497, 24935251, 25064622 and 1 more].
GTDC1 is in a complex with G3BP1; RORA.